# Transferred to 1.16.1.4
EC 1.6.99.9
Class: Oxidoreductases > Acting on NADH or NADPH > With unknown physiological acceptors

## Comment
- Transferred entry: cob(II)alamin reductase. Now EC 1.16.1.4, cob(II)alamin reductase

## History
- EC 1.6.99.9 created 1972, deleted 2002
